MNXR115010: tetrachloroethene reductive dehalogenase

Reaction: trichloroethene (MNXM1198) + chloride (MNXM735978) + Acceptor (MNXM8975) = tetrachloroethene (MNXM3102) + a reduced two electron carrier (MNXM36)
Not balanced or not checked.
EC numbers: 1.21.99.5 (tetrachloroethene reductive dehalogenase); 1.97.1.8 (Transferred entry: 1.21.99.5)

The same reaction in each source database:
- MetaCyc 1.97.1.8-RXN: an oxidized electron carrier + chloride + trichloroethene + H+ <= a reduced two electron carrier + tetrachloroethene
- ModelSEED rxn17374 (tetrachloroethene reductive dehalogenase; 1.97.1.8-RXN.c; acceptor:trichloroethene oxidoreductase (chlorinating); tetrachloroethene reductase): H+ + Cl- + TCE + Acceptor = PCE + Donor-H2
- ModelSEED rxn17375 (tetrachloroethene reductive dehalogenase; 1.97.1.8-RXN.e; acceptor:trichloroethene oxidoreductase (chlorinating); tetrachloroethene reductase): H+ + Cl- + TCE + Acceptor = PCE + Donor-H2
- ModelSEED rxn17376 (tetrachloroethene reductive dehalogenase; 1.97.1.8-RXN.p; acceptor:trichloroethene oxidoreductase (chlorinating); tetrachloroethene reductase): H+ + Cl- + TCE + Acceptor = PCE + Donor-H2
